KIF1B (Homo sapiens): relations recorded in Comparative Toxicogenomics Database
This database curates links between chemicals and genes. Its gene-to-gene pairs are inferred by rule, often only because both genes are linked to the same chemical, so the cited papers may not show a direct effect.

KIF1B has its state changed by AQP7 [PMID 11972053, 32406909]; AQP9 [PMID 11972053, 19341753, 32406909]; AS3MT [PMID 28537708, 32406909]; CTSL [PMID 23968587, 32406909]; GSTO1 [PMID 16930657, 32406909]; PNP [PMID 12928150, 19248796, 32406909]; SLCO1B1 [PMID 16479312, 32406909].
KIF1B is affected by 17beta-estradiol [PMID 22217510]; 2,2',4,4'-Tetrabromodiphenyl ether [PMID 19095052]; 4,4'-sulfonyldiphenol [PMID 31601247]; CGP 52608 [PMID 28238834]; FR900359 [PMID 37730182]; Lactic Acid [PMID 30851411]; MeIQx [PMID 20816883]; Vitamin E [PMID 19244175]; Zinc deficiency [PMID 22171008]; arsenite(3-) [PMID 32406909]; atrazine [PMID 22378314]; benzene [PMID 19162166]; benzo[a]pyrene [PMID 27901495]; benzo[a]pyrene diol epoxide I [PMID 20018196, 26238291]; bisphenol A [PMID 31601247]; cadmium atom [PMID 35301059]; caffeine [PMID 35688186]; calcitriol [PMID 21592394]; chromium(6+) [PMID 35101437]; cobalt dichloride [PMID 19320972, 19376846]; copper(II) sulfate [PMID 19549813]; formaldehyde [PMID 23649840]; fulvestrant [PMID 31601247]; hydrogen peroxide [PMID 18951874]; menadione [PMID 20044591].
KIF1B is affected by methylarsonous acid [PMID 24625837]; norethisterone acetate [PMID 22217510]; quercetin [PMID 14750173]; silicon dioxide [PMID 23806026, 25895662]; sunitinib [PMID 31533062]; testosterone [PMID 21592394]; theophylline [PMID 18951874]; trichostatin A [PMID 24935251]; uranium atom [PMID 15672453]; urethane [PMID 28818685]; valproic acid [PMID 23179753].
KIF1B is in a complex with G3BP1; RORA.